Pathway for the Elimination of SCs through Ferroptosis
Targeting Ferroptosis to Eliminate Senescent Cells: Mechanisms and Therapeutic Potential. Sanjay Kumar Kureel, et al. Aging Dis. 2026 Jun 9;17(4). PMC13256700, F3

Pathway for the Elimination of SCs through Ferroptosis. Figure illustrates the key molecular pathways that have been explored in the literature for eliminating SCs through ferroptosis

Text mining of the figure suggests these Homo sapiens genes: CRY1, MTOR, HERC2, NCOA4, SOD1, FECH, FTH1, GPX4, SLC7A11
